Reactions with no subsystem in Staphylococcus epidermidis ATCC 12228 (part 4 of 4)
Subsystem of Genome-scale metabolic model of Staphylococcus epidermidis ATCC 12228 (BioModels MODEL2012220002), a genome-scale metabolic model of Staphylococcus epidermidis ATCC 12228. It holds 593 reactions and 217 genes.

- 2-hexadecanoyl-sn-glycerol 3-phosphate [periplasm] → 2-hexadecanoyl-sn-glycerol 3-phosphate [cytosol]. 2-Acyl-sn-glycero-3-phosphatidate (n-C16:0) transporter via facilitated diffusion (periplasm), no gene assigned.
- 2-hexadecanoyl-sn-glycerol 3-phosphate + H2O → Glycerol 3-phosphate + 2 H+ + Hexadecanoate (n-C16:0) in the cytosol. Lysophospholipase L2 (2-acylglycerophosphotidate, n-C16:0) (EC 3.1.1.5), encoded by NP_764535.1.
- H2O + Phosphatidylethanolamine (didodecanoyl, n-C12:0) → 2-Acyl-sn-glycero-3-phosphoethanolamine (n-C12:0) + Dodecanoate (n-C12:0) + H+ in the periplasm. Phospholipase A1 (phosphatidylethanolamine, n-C12:0) (periplasm), no gene assigned.
- 2-Acyl-sn-glycero-3-phosphoethanolamine (n-C12:0) [periplasm] → 2-Acyl-sn-glycero-3-phosphoethanolamine (n-C12:0) [cytosol]. 2-Acyl-sn-glycero-3-phosphoethanolamine (n-C12:0) transporter via facilitated diffusion (periplasm), no gene assigned.
- 2-Acyl-sn-glycero-3-phosphoethanolamine (n-C12:0) + H2O → Dodecanoate (n-C12:0) + Sn-Glycero-3-phosphoethanolamine + H+ in the cytosol. Lysophospholipase L2 (2-acylglycerophosphoethanolamine, n-C12:0), encoded by NP_764535.1.
- ATP [cytosol] + CoA [cytosol] + Dodecanoate (n-C12:0) [periplasm] + H+ [periplasm] → AMP [cytosol] + Dodecanoyl-CoA (n-C12:0CoA) [cytosol] + H+ [cytosol] + Diphosphate [cytosol]. Fatty-acid-CoA ligase (dodecanoate transport via vectoral Co-A coupling), no gene assigned.
- Dodecanoyl-CoA (n-C12:0CoA) + FAD → Trans-Dodec-2-enoyl-CoA + FADH2 in the cytosol. Acyl-CoA dehydrogenase (dodecanoyl-CoA) (EC 1.3.3.6, 1.3.8.7, 1.3.8.8, 1.3.99.-, 1.3.99.3), no gene assigned.
- H2O + Phosphatidylethanolamine (ditetradecanoyl, n-C14:0) → 2-Acyl-sn-glycero-3-phosphoethanolamine (n-C14:0) + H+ + Tetradecanoate (n-C14:0) in the periplasm. Phospholipase A1 (phosphatidylethanolamine, n-C14:0) (periplasm), no gene assigned.
- 2-Acyl-sn-glycero-3-phosphoethanolamine (n-C14:0) [periplasm] → 2-Acyl-sn-glycero-3-phosphoethanolamine (n-C14:0) [cytosol]. 2-Acyl-sn-glycero-3-phosphoethanolamine (n-C14:0) transporter via facilitated diffusion (periplasm), no gene assigned.
- H+ [periplasm] + Tetradecanoate (n-C14:0) [periplasm] → H+ [cytosol] + Tetradecanoate (n-C14:0) [cytosol]. Tetradecanoate transport via proton symport, no gene assigned.
- H2O + Phosphatidylethanolamine (dihexadecanoyl, n-C16:0) → 2-Acyl-sn-glycero-3-phosphoethanolamine (n-C16:0) + H+ + Hexadecanoate (n-C16:0) in the periplasm. Phospholipase A1 (phosphatidylethanolamine, n-C16:0) (periplasm) (EC 3.1.1.32), no gene assigned.
- 2-Acyl-sn-glycero-3-phosphoethanolamine (n-C16:0) [periplasm] → 2-Acyl-sn-glycero-3-phosphoethanolamine (n-C16:0) [cytosol]. 2-Acyl-sn-glycero-3-phosphoethanolamine (n-C16:0) transporter via facilitated diffusion (periplasm), no gene assigned.
- H2O + Phosphatidylethanolamine (dihexadec-9enoyl, n-C16:1) → 2-Acyl-sn-glycero-3-phosphoethanolamine (n-C16:1) + H+ + Hexadecenoate (n-C16:1) in the periplasm. Phospholipase A1 (phosphatidylethanolamine, n-C16:1) (periplasm), no gene assigned.
- 2-Acyl-sn-glycero-3-phosphoethanolamine (n-C16:1) [periplasm] → 2-Acyl-sn-glycero-3-phosphoethanolamine (n-C16:1) [cytosol]. 2-Acyl-sn-glycero-3-phosphoethanolamine (n-C16:1) transporter via facilitated diffusion (periplasm), no gene assigned.
- 2-Acyl-sn-glycero-3-phosphoethanolamine (n-C16:1) + H2O → Sn-Glycero-3-phosphoethanolamine + H+ + Hexadecenoate (n-C16:1) in the cytosol. Lysophospholipase L2 (2-acylglycerophosphoethanolamine, n-C16:1), encoded by NP_764535.1.
- ATP [cytosol] + CoA [cytosol] + H+ [periplasm] + Hexadecenoate (n-C16:1) [periplasm] → AMP [cytosol] + H+ [cytosol] + Hexadecenoyl-CoA (n-C16:1CoA) [cytosol] + Diphosphate [cytosol]. Fatty-acid-CoA ligase (hexadecenoate transport via vectoral Co-A coupling), no gene assigned.
- H2O + Phosphatidylethanolamine (dioctadecanoyl, n-C18:0) → 2-Acyl-sn-glycero-3-phosphoethanolamine (n-C18:0) + H+ + Octadecanoate (n-C18:0) in the periplasm. Phospholipase A1 (phosphatidylethanolamine, n-C18:0) (periplasm) (EC 3.1.1.32), no gene assigned.
- 2-Acyl-sn-glycero-3-phosphoethanolamine (n-C18:0) [periplasm] → 2-Acyl-sn-glycero-3-phosphoethanolamine (n-C18:0) [cytosol]. 2-Acyl-sn-glycero-3-phosphoethanolamine (n-C18:0) transporter via facilitated diffusion (periplasm), no gene assigned.
- H+ [periplasm] + Octadecanoate (n-C18:0) [periplasm] → H+ [cytosol] + Octadecanoate (n-C18:0) [cytosol]. Octadecanoate transport via proton symport, no gene assigned.
- H2O + Phosphatidylethanolamine (dioctadec-11-enoyl, n-C18:1) → 2-Acyl-sn-glycero-3-phosphoethanolamine (n-C18:1) + H+ + Octadecenoate (n-C18:1) in the periplasm. Phospholipase A1 (phosphatidylethanolamine, n-C18:1) (periplasm), no gene assigned.
- 2-Acyl-sn-glycero-3-phosphoethanolamine (n-C18:1) [periplasm] → 2-Acyl-sn-glycero-3-phosphoethanolamine (n-C18:1) [cytosol]. 2-Acyl-sn-glycero-3-phosphoethanolamine (n-C18:1) transporter via facilitated diffusion (periplasm), no gene assigned.
- 2-Acyl-sn-glycero-3-phosphoethanolamine (n-C18:1) + H2O → Sn-Glycero-3-phosphoethanolamine + H+ + Octadecenoate (n-C18:1) in the cytosol. Lysophospholipase L2 (2-acylglycerophosphoethanolamine, n-C18:1), encoded by NP_764535.1.
- H+ [periplasm] + Octadecenoate (n-C18:1) [periplasm] → H+ [cytosol] + Octadecenoate (n-C18:1) [cytosol]. Octadecenoate transport via proton symport, no gene assigned.
- H2O + Phosphatidylglycerol (dihexadecanoyl, n-C16:0) → 2-Acyl-sn-glycero-3-phosphoglycerol (n-C16:0) + H+ + Hexadecanoate (n-C16:0) in the periplasm. Phospholipase A1 (phosphatidylglycerol, n-C16:0) (periplasm), no gene assigned.
- 2-Acyl-sn-glycero-3-phosphoglycerol (n-C16:0) [periplasm] → 2-Acyl-sn-glycero-3-phosphoglycerol (n-C16:0) [cytosol]. 2-Acyl-sn-glycero-3-phosphoglycerol (n-C16:0) transporter via facilitated diffusion (periplasm), no gene assigned.
- 2-Acyl-sn-glycero-3-phosphoglycerol (n-C16:0) + H2O → Glycerophosphoglycerol + H+ + Hexadecanoate (n-C16:0) in the cytosol. Lysophospholipase L2 (2-acylglycerophosphoglycerol, n-C16:0), encoded by NP_764535.1.
- ATP + Diphosphate → ADP + Inorganic triphosphate in the cytosol. PPK2r, encoded by NP_765589.1 or NP_765683.1.
- ATP + Phosphate → ADP + Diphosphate in the cytosol. PPKr, encoded by NP_765683.1.
- L-Prolinylglycine [extracellular space] ⇌ L-Prolinylglycine [periplasm]. L-Prolinylglycine transport via diffusion (extracellular to periplasm), no gene assigned.
- Sodium [extracellular space] + L-Proline [extracellular space] → Sodium [cytosol] + L-Proline [cytosol]. Na+/Proline-L symporter, encoded by NP_765142.1.
- Putrescine [extracellular space] ⇌ Putrescine [periplasm]. Putrescine transport via diffusion (extracellular to periplasm), no gene assigned.
- ATP + Pyridoxamine → ADP + H+ + Pyridoxamine 5'-phosphate in the cytosol. Pyridoxamine kinase (EC 2.7.1.35), no gene assigned.
- ATP + Pyridoxine → ADP + H+ + Pyridoxine 5'-phosphate in the cytosol. Pyridoxine kinase (EC 2.7.1.35), no gene assigned.
- H+ + NADPH + Ubiquinone → NADP+ + Ubiquinol in the cytosol. QRr, encoded by NP_763651.1.
- H+ [extracellular space] + Raffinose [extracellular space] → H+ [cytosol] + Raffinose [cytosol]. Raffinose transport in via proton symport, no gene assigned.
- L-Ribulose 5-phosphate ⇌ D-Xylulose 5-phosphate in the cytosol. L-ribulose-phosphate 4-epimerase (EC 5.1.3.4), no gene assigned.
- H+ [extracellular space] + Ribitol [extracellular space] → H+ [cytosol] + Ribitol [cytosol]. Ribitol transport in via proton symporter, no gene assigned.
- NAD+ + Ribitol ⇌ H+ + NADH + D-Ribulose in the cytosol. Ribitol dehydrogenase (EC 1.1.1.56), encoded by NP_764740.1.
- H+ [extracellular space] + Riboflavin [extracellular space] → H+ [cytosol] + Riboflavin [cytosol]. Riboflavin transport in via proton symport, encoded by NP_764729.1.
- SufBCD with bound [2Fe-2S] cluster → [2Fe-2S] iron-sulfur cluster + SufBCD scaffold complex in the cytosol. SUF [2Fe-2S] Transfer, encoded by (NP_764161.1 and NP_764165.1) or (NP_764161.1 and NP_764165.1 and NP_764189.1).
- [2Fe-2S] iron-sulfur cluster + S-Adenosyl-L-methionine + Dethiobiotin → [2Fe-1S] desulfurated iron-sulfur cluster + Biotin + 5'-Deoxyadenosine + H+ + L-Methionine in the cytosol. Biotin synthase, no gene assigned.
- 5'-Deoxyadenosine + H2O → 5'-deoxyribose + Adenine in the cytosol. 5'-deoxyadenosine nuclosidase, no gene assigned.
- Hydrogen peroxide + L-Methionine → H2O + L-methionine-R-sulfoxide in the cytosol. Methionine oxidation 2 (spontaneous), spontaneous (no gene).
- L-methionine-R-sulfoxide + Reduced thioredoxin → H2O + L-Methionine + Oxidized thioredoxin in the cytosol. L-methionine-R-sulfoxide reductase (EC 1.8.4.14, 1.8.4.11, 1.8.4.13), encoded by NP_764393.1 or NP_764671.1.
- Hydrogen peroxide + L-Methionine → H2O + L methionine R oxide in the cytosol. L methionine R oxide  H2O2, encoded by NP_764671.1.
- Reduced thioredoxin + L methionine R oxide → H2O + L-Methionine + Oxidized thioredoxin in the cytosol. L methionine R oxide reductase  trdrd, encoded by NP_764671.1.
- Hydrogen peroxide + L-Methionine → H2O + L Methionine S oxide in the cytosol. L methionine S oxide reductase  H2O2, encoded by NP_764672.1.
- Reduced thioredoxin + L Methionine S oxide → H2O + L-Methionine + Oxidized thioredoxin in the cytosol. L methionine S oxide reductase  trdrd (EC 1.8.4.13, 1.8.4.14, 1.8.4.11), encoded by NP_764393.1 or NP_764671.1 or NP_764672.1.
- FADH2 + SufBCD with two bound [2Fe-2S] clusters → FAD + SufBCD with bound [4Fe-4S] cluster in the cytosol. SUF [4Fe-4S] Reduction, encoded by NP_764161.1 or (NP_764161.1 and NP_764165.1).
- SufBCD with bound [4Fe-4S] cluster → [4Fe-4S] iron-sulfur cluster + SufBCD scaffold complex in the cytosol. SUF [4Fe-4S] Transfer, encoded by (NP_764161.1 and NP_764165.1) or (NP_764161.1 and NP_764165.1 and NP_764189.1).
- ATP [cytosol] + H2O [cytosol] + L-Serine [extracellular space] → ADP [cytosol] + H+ [cytosol] + Phosphate [cytosol] + L-Serine [cytosol]. L-serine transport via ABC system, encoded by NP_764927.1.
- NADP+ + L-Serine → 2-Aminomalonate semialdehyde + H+ + NADPH in the cytosol. L-serine dehydrogenase (EC 1.1.1.276), encoded by NP_765591.1.
- CDP-1,2-didodecanoylglycerol + L-Serine → CMP + 2 H+ + Phosphatidylserine (didodecanoyl, n-C12:0) in the cytosol. Phosphatidylserine syntase (n-C12:0) (EC 2.7.8.8), no gene assigned.
- 2 H+ + Phosphatidylserine (didodecanoyl, n-C12:0) → CO2 + Phosphatidylethanolamine (didodecanoyl, n-C12:0) in the cytosol. Phosphatidylserine decarboxylase (n-C12:0) (EC 4.1.1.65), no gene assigned.
- CDP-1,2-dihexadecanoylglycerol + L-Serine → CMP + H+ + Phosphatidylserine (dihexadecanoyl, n-C16:0) in the cytosol. Phosphatidylserine syntase (n-C16:0) (EC 2.7.8.8), no gene assigned.
- H+ + Phosphatidylserine (dihexadecanoyl, n-C16:0) → CO2 + Phosphatidylethanolamine (dihexadecanoyl, n-C16:0) in the cytosol. Phosphatidylserine decarboxylase (n-C16:0) (EC 4.1.1.65), no gene assigned.
- CDP-1,2-dihexadec-9-enoylglycerol + L-Serine → CMP + 2 H+ + Phosphatidylserine (dihexadec-9-enoyl, n-C16:1) in the cytosol. Phosphatidylserine syntase (n-C16:1) (EC 2.7.8.8), no gene assigned.
- 2 H+ + Phosphatidylserine (dihexadec-9-enoyl, n-C16:1) → CO2 + Phosphatidylethanolamine (dihexadec-9enoyl, n-C16:1) in the cytosol. Phosphatidylserine decarboxylase (n-C16:1) (EC 4.1.1.65), no gene assigned.
- CDP-1,2-dioctadecanoylglycerol + L-Serine → CMP + H+ + Phosphatidylserine (dioctadecanoyl, n-C18:0) in the cytosol. Phosphatidylserine syntase (n-C18:0) (EC 2.7.8.8), no gene assigned.
- H+ + Phosphatidylserine (dioctadecanoyl, n-C18:0) → CO2 + Phosphatidylethanolamine (dioctadecanoyl, n-C18:0) in the cytosol. Phosphatidylserine decarboxylase (n-C18:0) (EC 4.1.1.65), no gene assigned.
- CDP-1,2-dioctadec-11-enoylglycerol + L-Serine → CMP + 2 H+ + Phosphatidylserine (dioctadec-11-enoyl, n-C18:1) in the cytosol. Phosphatidylserine syntase (n-C18:1) (EC 2.7.8.8), no gene assigned.
- 2 H+ + Phosphatidylserine (dioctadec-11-enoyl, n-C18:1) → CO2 + Phosphatidylethanolamine (dioctadec-11-enoyl, n-C18:1) in the cytosol. Phosphatidylserine decarboxylase (n-C18:1) (EC 4.1.1.65), no gene assigned.
- H+ [extracellular space] + L-Serine [extracellular space] ⇌ H+ [cytosol] + L-Serine [cytosol]. L serine reversible transport via proton symport, encoded by NP_765447.1.
- 3-Dehydroshikimate + H+ + NADPH → NADP+ + Shikimate in the cytosol. Shikimate dehydrogenase (EC 1.1.1.25, 1.1.1.282), encoded by NP_764837.1.
- Sulfite [extracellular space] ⇌ Sulfite [periplasm]. Sulfite transport via diffusion (extracellular to periplasm), no gene assigned.
- H+ [extracellular space] + Sulfate [extracellular space] → H+ [cytosol] + Sulfate [cytosol]. Sulfate transport in via proton symport, encoded by NP_863238.1.
- ATP + GTP + H2O + Sulfate → Adenosine 5'-phosphosulfate + GDP + Phosphate + Diphosphate in the cytosol. Sulfate adenyltransferase (EC 2.7.7.4), encoded by NP_763866.1 or NP_763867.1 or NP_764275.1.
- Spermidine [cytosol] + H+ [extracellular space] → H+ [cytosol] + Spermidine [extracellular space]. SPMDt3, encoded by NP_764021.1.
- Spermidine [extracellular space] ⇌ Spermidine [periplasm]. Spermidine transport via diffusion (extracellular to periplasm), no gene assigned.
- H2O + Sucrose 6-phosphate → Phosphate + Sucrose in the cytosol. Sucrose-phosphate phosphatase (EC 3.1.3.24), encoded by NP_763702.1.
- Sulfur [extracellular space] ⇌ Sulfur [cytosol]. Sulfur diffusion, spontaneous (no gene).
- ATP [cytosol] + H2O [cytosol] + Sulfoacetate [extracellular space] → ADP [cytosol] + H+ [cytosol] + Phosphate [cytosol] + Sulfoacetate [cytosol]. Sulfoacetate transport via ABC system, no gene assigned.
- D-tartrate [periplasm] ⇌ D-tartrate [cytosol]. D Tartrate facilitated transport periplasm, no gene assigned.
- 3 H+ [periplasm] + D-tartrate [periplasm] → 3 H+ [cytosol] + D-tartrate [cytosol]. D-tartrate transport via proton symport (3 H) (periplasm), encoded by NP_765725.1.
- ATP [cytosol] + H2O [cytosol] + Taurine [extracellular space] → ADP [cytosol] + H+ [cytosol] + Phosphate [cytosol] + Taurine [cytosol]. Taurine transport via ABC system (EC 3.6.3.36), no gene assigned.
- H2O + 5,10-Methenyltetrahydrofolate → 5-Formyltetrahydrofolate + H+ in the cytosol. Tetrahydrofolate aminomethyltransferase (EC 2.1.2.10), no gene assigned.
- Hydrogen peroxide + Reduced thioredoxin → 2 H2O + Oxidized thioredoxin in the cytosol. Hydrogen peroxide reductase (thioredoxin) (EC 1.11.1.15, 1.11.1.16), encoded by NP_765102.1 or NP_765912.1 or (NP_764149.1 and NP_765912.1) or (NP_764393.1 and NP_765102.1).
- Sodium [extracellular space] + Thymidine [extracellular space] → Sodium [cytosol] + Thymidine [cytosol]. Thymidine transport in via sodium symport, encoded by NP_763838.1 or NP_763974.1.
- H+ [extracellular space] + Thiamin [extracellular space] → H+ [cytosol] + Thiamin [cytosol]. Thiamine transport in via proton symport, no gene assigned.
- ATP [cytosol] + H2O [cytosol] + L-Threonine [extracellular space] → ADP [cytosol] + H+ [cytosol] + Phosphate [cytosol] + L-Threonine [cytosol]. L-threonine transport via ABC system, encoded by NP_764262.1.
- L-Threonine → 2-Oxobutanoate + Ammonium in the cytosol. L-threonine deaminase (EC 4.3.1.19), encoded by NP_765217.1.
- 2-Oxobutanoate + CoA → Formate + Propanoyl-CoA in the cytosol. 2-Oxobutanoate formate lyase (EC 2.3.1.-, 2.3.1.54), encoded by NP_763770.1.
- ATP + Thiamin monophosphate → ADP + Thiamine diphosphate in the cytosol. Thiamine-phosphate kinase (EC 2.7.4.16), no gene assigned.
- 2 H2O + Thiamine diphosphate → H+ + 2 Phosphate + Thiamin in the cytosol. Acidphosphatase (EC 3.1.3.2), no gene assigned.
- H2O + UDP-N-acetyl-D-glucosamine → N-Acetyl-D-mannosamine + H+ + UDP in the cytosol. UDP-N-acetyl-D-glucosamine 2-epimerase (Hydrolysis) (EC 3.2.1.183, 5.1.3.14, 5.1.3.7), encoded by NP_765263.1.
- N-Acetyl-D-mannosamine + ATP → N-Acetyl-D-mannosamine 6-phosphate + ADP + H+ in the cytosol. N-acetyl-D-mannosamine kinase (EC 2.7.1.60), encoded by NP_764098.1.
- N-Acetyl-D-mannosamine 6-phosphate ⇌ N-Acetyl-D-glucosamine 6-phosphate in the cytosol. N-acetylmannosamine 6-phosphate epimerase (EC 5.1.3.9), no gene assigned.
- H2O + Undecaprenyl diphosphate → 4 H+ + Phosphate + Undecaprenyl phosphate in the cytosol. Undecaprenyl-diphosphatase, no gene assigned.
- 4 H+ + Uroporphyrinogen III → 4 CO2 + Coproporphyrinogen III in the cytosol. Uroporphyrinogen decarboxylase (uroporphyrinogen III) (EC 4.1.1.37), encoded by NP_765068.1.
- Coproporphyrinogen III + 2 H+ + O2 → 2 CO2 + 2 H2O + Protoporphyrinogen IX in the cytosol. Coproporphyrinogen oxidase (O2 required) (EC 1.3.3.3), encoded by NP_764825.1.
- 1.5 O2 + Protoporphyrinogen IX → 3 H2O + Protoporphyrin in the cytosol. Protoporphyrinogen oxidase (aerobic) (EC 1.3.3.4), encoded by NP_765066.1 or NP_765270.1.
- H+ [extracellular space] + Uracil [extracellular space] → H+ [cytosol] + Uracil [cytosol]. Uracil transport in via proton symport, encoded by NP_764430.1.
- H+ [extracellular space] + Urate [extracellular space] ⇌ H+ [cytosol] + Urate [cytosol]. Urate permease, no gene assigned.
- 2 H2O + O2 + Urate → Allantoin + CO2 + Hydrogen peroxide in the cytosol. Uricase (EC 1.7.3.3), encoded by NP_765435.1.
- H+ [periplasm] + Uridine [periplasm] ⇌ H+ [cytosol] + Uridine [cytosol]. Uridine transport in via proton symport (periplasm), no gene assigned.
- H2O + Uridine → D-Ribose + Uracil in the cytosol. Uridine hydrolase (EC 3.2.2.3), encoded by NP_764310.1 or NP_765412.1.
- Sodium [extracellular space] + Uridine [extracellular space] → Sodium [cytosol] + Uridine [cytosol]. Uridine transport in via sodium symport, encoded by NP_763838.1 or NP_763974.1.
- ATP [cytosol] + H2O [cytosol] + L-Valine [extracellular space] → ADP [cytosol] + H+ [cytosol] + Phosphate [cytosol] + L-Valine [cytosol]. L-valine transport via ABC system, encoded by NP_764262.1.
- H+ [extracellular space] + L-Valine [extracellular space] ⇌ H+ [cytosol] + L-Valine [cytosol]. L valine reversible transport via proton symport, encoded by NP_763564.1 or NP_763772.1 or NP_764645.1.
- H+ [periplasm] + L-Valine [periplasm] ⇌ H+ [cytosol] + L-Valine [cytosol]. L-valine reversible transport via proton symport (periplasm), encoded by NP_763564.1.
- Xanthine [extracellular space] ⇌ Xanthine [cytosol]. Xanthine reversible transport, encoded by NP_765904.1.
- H+ [extracellular space] + Xanthine [extracellular space] → H+ [cytosol] + Xanthine [cytosol]. Xanthine transport in via proton symport, encoded by NP_765904.1.
- H2O + Xanthosine → D-Ribose + Xanthine in the cytosol. Xanthosine hydrolase (EC 3.2.2.1), encoded by NP_764310.1.
- H+ [extracellular space] + D-Xylose [extracellular space] → H+ [cytosol] + D-Xylose [cytosol]. D-xylose transport in via proton symport, encoded by NP_763802.1 or NP_765951.1.
- D-Xylose ⇌ D-Xylulose in the cytosol. Xylose isomerase (EC 5.3.1.5), no gene assigned.
- 5-Oxoproline + ATP + 2 H2O → ADP + L-Glutamate + H+ + Phosphate in the cytosol. 5-Oxoproline amidohydrolase (ATP-hydrolysing) (ir) (EC 3.5.2.9), encoded by NP_764842.1.
- UDP-N-acetyl-D-glucosamine → UDP-N-acetyl-D-mannosamine in the cytosol. UDP-N-acetylglucosamine 2-epimerase (EC 5.1.3.14), encoded by NP_765263.1.
- 2 Superoxide anion + 2 H+ → Hydrogen peroxide + O2 in the cytosol. Superoxide dismutase (EC 1.15.1.1), encoded by NP_764795.1.
- 3-Oxotetradecanoyl-[acyl-carrier protein] + NADPH → (R)-3-Hydroxytetradecanoyl-[acyl-carrier protein] + NADP+ in the cytosol. 3-oxoacyl-[acyl-carrier-protein] reductase (n-C14:0) (EC 1.1.1.100, 2.3.1.86, 2.3.1.-, 2.3.1.85), encoded by NP_763879.1.
- 3-Oxohexadecanoyl-[acyl-carrier protein] + NADPH → R-3-hydroxypalmitoyl-[acyl-carrier protein] + NADP+ in the cytosol. 3-oxoacyl-[acyl-carrier-protein] reductase (n-C16:0) (EC 1.1.1.100, 2.3.1.86, 2.3.1.-, 2.3.1.85), encoded by NP_763879.1.
- 3-Oxooctadecanoyl-[acyl-carrier protein] + H+ + NADPH → (R)-3-Hydroxyoctadecanoyl-[acyl-carrier protein] + NADP+ in the cytosol. 3-oxoacyl-[acyl-carrier-protein] reductase (n-C18:0) (EC 1.1.1.100), encoded by NP_763879.1.
- Monoethylglycinexylidide + H2O → 2,6-Dimethylaniline + N-Ethylglycine + H+ in the extracellular space. Monoethylglycinexylidide amidohydrolase (EC 3.1.1.1), encoded by NP_764119.1 or NP_765883.1.
- Lidocaine + H2O → N,N-Diethylglycine + H+ + 2,6-Dimethylaniline in the extracellular space. Lidocaine amidohydrolase (EC 3.1.1.1), encoded by NP_764119.1 or NP_765883.1.
- DIDP; 2'-deoxyinosine-5'-diphosphate(3-) + ATP ⇌ ADP + DITP in the cytosol. Nucleoside-diphosphate kinase (ATP dIDP) (EC 2.7.4.6), encoded by NP_764711.1.
- Uroporphyrinogen I + 4 H+ → Coproporphyrinogen I + 4 CO2 in the cytosol. Uroporphyrinogen decarboxylase (uroporphyrinogen I) (EC 4.1.1.37), encoded by NP_765068.1.
- Lipoate + ATP + H+ → Lipoyl-AMP + Diphosphate in the cytosol. Lipoate-ATP adenylate transferase (EC 2.7.7.63, 6.3.1.20), encoded by KAB1899061.1.
- N2-Acetyl-L-ornithine + H2O → Acetate + Ornithine in the cytosol. Acetylornithine deacetylase (EC 3.5.1.14, 3.5.1.16), encoded by NP_765590.1.
- Biotin [extracellular space] + ATP [cytosol] + H2O [cytosol] → ADP [cytosol] + Biotin [cytosol] + H+ [cytosol] + Phosphate [cytosol]. Biotin ABC transporter, encoded by NP_765411.1 and NP_764328.1 and NP_765350.1 and NP_765349.1.
- L-Cysteine [extracellular space] + ATP [cytosol] + H2O [cytosol] → ADP [cytosol] + L-Cysteine [cytosol] + H+ [cytosol] + Phosphate [cytosol]. L-Cysteine ABC transporter (EC 3.6.3.21), encoded by NP_765559.
- L-Phenylalanine [extracellular space] + ATP [cytosol] + H2O [cytosol] → ADP [cytosol] + L-Phenylalanine [cytosol] + H+ [cytosol] + Phosphate [cytosol]. L-Phenylalanine ABC transporter, encoded by NP_765559.
- H+ [extracellular space] + L-Phenylalanine [extracellular space] ⇌ L-Phenylalanine [cytosol] + H+ [cytosol]. L-Phenylalanine reversible transport via proton symport, encoded by NP_763564.
- L-Asparagine [extracellular space] + ATP [cytosol] + H2O [cytosol] → ADP [cytosol] + L-Asparagine [cytosol] + H+ [cytosol] + Phosphate [cytosol]. L-Asparagine ABC transporter, encoded by NP_765559.
- H+ [extracellular space] + L-Asparagine [extracellular space] ⇌ L-Asparagine [cytosol] + H+ [cytosol]. L-Asparagine reversible transport via proton symport, encoded by NP_763564.
- L-Tryptophan [extracellular space] + ATP [cytosol] + H2O [cytosol] → ADP [cytosol] + L-Tryptophan [cytosol] + H+ [cytosol] + Phosphate [cytosol]. L-Tryptophan ABC transporter, encoded by NP_765559.
- H+ [extracellular space] + L-Tryptophan [extracellular space] ⇌ L-Tryptophan [cytosol] + H+ [cytosol]. L-Tryptophan reversible transport via proton symport, encoded by NP_763564.
- L-Tyrosine [extracellular space] + ATP [cytosol] + H2O [cytosol] → ADP [cytosol] + L-Tyrosine [cytosol] + H+ [cytosol] + Phosphate [cytosol]. L-Tyrosine ABC transporter, encoded by NP_765559.
- H+ [extracellular space] + L-Tyrosine [extracellular space] ⇌ L-Tyrosine [cytosol] + H+ [cytosol]. L-Tyrosine reversible transport via proton symport, encoded by NP_763564.
- Nicotinamide [extracellular space] ⇌ Nicotinamide [cytosol]. Nicotinamide uptake, no gene assigned.
- H2O + Nicotinamide → Nicotinate + Ammonium in the cytosol. Nicotinamidase (EC 3.5.1.19), encoded by NP_765156.1.
- Crotonoyl-CoA + H+ + NADH → Butanoyl-CoA + NAD+ in the cytosol. Acyl-CoA dehydrogenase (butanoyl-CoA) (EC 1.3.1.44, 1.3.1.9, 1.3.99.2), encoded by NP_765413.1.
- Butanoyl-CoA + FAD ⇌ Crotonoyl-CoA + FADH2 in the cytosol. Acyl-CoA dehydrogenase (butanoyl-CoA) (EC 1.3.3.6, 1.3.8.1, 1.3.8.7, 1.3.99.-, 1.3.99.3), no gene assigned.
- H+ + Trans-Hex-2-enoyl-CoA + NADH → Hexanoyl-CoA (n-C6:0CoA) + NAD+ in the cytosol. Acyl-CoA dehydrogenase (hexanoyl-CoA) (EC 1.3.1.44), encoded by NP_765413.1.
- FAD + Hexanoyl-CoA (n-C6:0CoA) ⇌ FADH2 + Trans-Hex-2-enoyl-CoA in the cytosol. Acyl-CoA dehydrogenase (hexanoyl-CoA) (EC 1.3.99.3), no gene assigned.
- 1,5-Diaminopentane [cytosol] + H+ [extracellular space] + L-Lysine [extracellular space] → H+ [cytosol] + L-Lysine [cytosol] + 1,5-Diaminopentane [extracellular space]. Lysine/Cadaverine antiporter, no gene assigned.
- H+ + L-Lysine → 1,5-Diaminopentane + CO2 in the cytosol. Lysine decarboxylase (EC 4.1.1.18), encoded by NP_765857.1.
- L-Lysine [cytosol] + H+ [periplasm] → H+ [cytosol] + L-Lysine [periplasm]. L-lysine transport out via proton antiport (cytoplasm to periplasm), encoded by NP_765920.1.
- L-Lysine [cytosol] + H+ [extracellular space] → H+ [cytosol] + L-Lysine [extracellular space]. L lysine transport out via proton antiport reversible, encoded by NP_764291.1 or NP_765920.1.
- ATP [cytosol] + H2O [cytosol] + L-Lysine [extracellular space] → ADP [cytosol] + H+ [cytosol] + L-Lysine [cytosol] + Phosphate [cytosol]. L-lysine transport via ABC system (EC 3.6.3.21), encoded by NP_764570.1 or NP_764911.1 or NP_765580.1.
- H+ [extracellular space] + L-Lysine [extracellular space] → H+ [cytosol] + L-Lysine [cytosol]. L lysine reversible transport via proton symport, encoded by NP_764570.1 or NP_764911.1.
- ATP + DAMP ⇌ ADP + DADP in the cytosol. Deoxyadenylate kinase (EC 2.7.4.11, 2.7.4.13, 2.7.4.3), encoded by NP_764700.1.
- ATP + DADP ⇌ ADP + DATP in the cytosol. Nucleoside-diphosphate kinase (ATP:dADP) (EC 2.7.4.6), encoded by NP_764711.1.
- DATP + H+ + H2O → DITP + Ammonium in the cytosol. DATP amine hydrolysis (spontaneous), spontaneous (no gene).
- DATP + H2O → DAMP + H+ + Diphosphate in the cytosol. Nucleoside triphosphate pyrophosphorylase (datp) (EC 3.6.1.19, 3.6.1.9), encoded by NP_765833.1.
- CTP + R Mevalonate → CDP + H+ + R 5 Phosphomevalonate in the cytosol. Mevalonate kinase  ctp (EC 2.7.1.36), encoded by NP_763916.1.
- ATP + CDP ⇌ ADP + CTP in the cytosol. Nucleoside-diphosphate kinase (ATP:CDP) (EC 2.7.4.6), encoded by NP_764711.1.
- CTP + H2O → CDP + H+ + Phosphate in the cytosol. Nucleoside-triphosphatase (CTP) (EC 3.6.1.15, 3.6.1.5), encoded by NP_764451.1.
- CTP + H2O → CMP + H+ + Diphosphate in the cytosol. Nucleoside triphosphate pyrophosphorylase (ctp) (EC 3.6.1.65, 3.6.1.8, 3.6.1.9), encoded by NP_765833.1.
- ATP [cytosol] + H2O [cytosol] + Magnesium [extracellular space] → ADP [cytosol] + H+ [cytosol] + Magnesium [cytosol] + Phosphate [cytosol]. Magnesium transport via ABC system (EC 3.6.3.2), encoded by NP_765513.1.
- Magnesium [cytosol] ⇌ Magnesium [extracellular space]. Magnesium transport in/out via permease (no H+), encoded by NP_764253.1 or NP_765481.1.
- H2O + NMN → Phosphate + N Ribosylnicotinamide in the cytosol. Nicotinamide ribonucleotide phosphohydrolase (EC 3.1.3.-, 3.1.3.5), no gene assigned.
- ATP + N Ribosylnicotinamide → ADP + H+ + NMN in the cytosol. Ribosylnicotinamide kinase (EC 2.7.1.22), encoded by NP_763979.1.
- H2O + NMN → H+ + Nicotinamide + Alpha-D-Ribose 5-phosphate in the cytosol. NMN nucleosidase (EC 3.2.2.14), no gene assigned.
- Glyceraldehyde 3-phosphate + L-Glutamine + Alpha-D-Ribose 5-phosphate → L-Glutamate + H+ + 3 H2O + Phosphate + Pyridoxal 5'-phosphate in the cytosol. Pyridoxal-5-phosphate synthase, no gene assigned.
- H2O + Alpha-D-Ribose 5-phosphate → Phosphate + D-Ribose in the cytosol. Ribose 5-phosphate phosphatase, encoded by NP_765630.1.
- NADH + 2 Rubredoxin oxidized → H+ + NAD+ + 2 Rubredoxin reduced in the cytosol. Rubredoxin oxidoreductase, encoded by NP_764224.1.
- 4 H+ + O2 + 4 Rubredoxin reduced → 2 H2O + 4 Rubredoxin oxidized in the cytosol. Rubredoxin oxygen reductase, no gene assigned.